MNXR206924: reaction in the MetaNetX namespace

Reaction: PMF (MNXM01) [side 1] + Sorivudine (MNXM82499) [side 1] = PMF (MNXM01) [side 2] + Sorivudine (MNXM82499) [side 2]
Mass and charge balanced. Transport between compartments.
Compounds:
- PMF (MNXM01; mnx:PMF), H, charge 1, SMILES [H+]
- Sorivudine (MNXM82499; chebi:32152), C11H13BrN2O6, charge 0, SMILES O=C1NC(=O)N([C@@H]2O[C@H](CO)[C@@H](O)[C@@H]2O)C=C1/C=C/Br

The same reaction in each source database:
- VMH SRVt2pp: h [periplasm] + Sorivudine [periplasm] => h [cytosol] + Sorivudine [cytosol]
